Pathway figure: 1A,25(OH)2D3 attenuates Il-6 and IL-1Beta-mediated inflammatory responses in MacCM-stimulated human white preadipocytes
Paper: 1α,25(OH)2D3 attenuates IL-6 and IL-1β-mediated inflammatory responses in macrophage conditioned medium-stimulated human white preadipocytes by modulating p44/42 MAPK and NF-κB signaling pathways. Jingjing Zhu, et al. Diabetol Metab Syndr. 2019;11:9. PMC6346557, F7
Automatic matches of the figure's words to Homo sapiens gene names (unchecked): RELA, IL16, IL6

Caption: 1α,25(OH)2D3 attenuates Il-6 and IL-1β-mediated inflammatory responses in MacCM-stimulated human white preadipocytes. Accumulated macrophages infiltrating into white adipose tissue induce metaflammation, which is embodied by inflammatory responses including increased local gene expression and secretion of pro-inflammatory factors, particularly IL-1β, IL-6, IL-8, MCP-1 and RANTES. Among these pro-inflammatory factors, by binding to its receptor, IL-1β initiates and sustains the inflammatory responses in macrophage-stimulated preadipocytes by enhancing the phosphorylation of relA of the NF-κB signaling pathway, while in the same ligand-receptor manner IL-6 mediates similar responses by enhancing the phosphorylation of p44/42 MAPK. Besides directly inhibiting the pro-inflammatory gene expression (not tested in our study), 1α,25(OH)2D3 attenuates IL-1β-mediated inflammatory responses by decreasing the phosphorylation of relA in the nucleus. Moreover, 1α,25(OH)2D3 can exert a non-genomic action by decreasing the phosphorylation of p44/42 MAPK in the cytoplasm, to attenuate IL-6-mediated inflammatory responses
